poly-beta-1,6-N-acetyl-D-glucosamine synthase
KEGG ortholog K11936
Symbol: pgaC, icaA
EC: 2.4.1.-

Pathways:
* Exopolysaccharide biosynthesis (map00543)
* Biofilm formation - Escherichia coli (map02026)

Functional classification:
* KEGG Orthology (KO) > Brite Hierarchies > Protein families: metabolism > Glycosyltransferases
* Glycosyltransferases > Polysaccharide > Bacterial polysaccharide (excluding LPS)

Genes in model organisms:
* Escherichia coli K-12 MG1655: pgaC

Cross-references:
* COG: COG1215
* TC: 4.D.1.1.2 4.D.1.1.3
* CAZy: GT2

References:
* Itoh Y et al. Roles of pgaABCD genes in synthesis, modification, and export of the Escherichia coli biofilm adhesin poly-beta-1,6-N-acetyl-D-glucosamine. J Bacteriol 190:3670-80 (2008) doi:10.1128/JB.01920-07
* Choi AH et al. The pgaABCD locus of Acinetobacter baumannii encodes the production of poly-beta-1-6-N-acetylglucosamine, which is critical for biofilm formation. J Bacteriol 191:5953-63 (2009) doi:10.1128/JB.00647-09
